A mathematical model

30. CaEGate_h_spinydistden: (nothing) => hCaE_spDM [spDM]
   rate = (1000.0 * stim * (hCaE_infin - hCaE_spDM) / tau_hCaE)
   with hCaE_infin = (alpha_hCaE / (alpha_hCaE + beta_hCaE)) molecules.um-2, tau_hCaE = (10.0 / (q10 * (alpha_hCaE + beta_hCaE))) molecules.um-2.s-1, beta_hCaE = (E / (F + exp(((G + v_spinyDM) / H)))), H = -10 1, G = 42 1, F = 1 1, E = 0.19, alpha_hCaE = (A / (B + exp(((C + v_spinyDM) / D)))), D = 8 1, C = 32 1, B = 1 1, A = 0.0025, v_spinyDM = Voltage_spDM mV
   in spDM
31. CG_binding_adjacent dendrite: Ca_adjacent_dendrite [adjacent dendrite] + CG_adjacent_dendrite [adjacent dendrite] <=> CGB_adjacent_dendrite [adjacent dendrite]
   rate = (((Kf * Ca_adjacent_dendrite) * CG_adjacent_dendrite) - (Kr * CGB_adjacent_dendrite))
   with Kf = (1000.0 * biochemOn) s-1.uM-1, Kr = (19000.0 * biochemOn) s-1
   in adjacent dendrite
32. Ca_deg_adjacent_dendrite: Ca_adjacent_dendrite [adjacent dendrite] => (nothing)
   modifier: Ca_spine [spine]
   rate = (biochemOn * ((D * (rneck ^ 2.0) * (Ca_adjacent_dendrite - Ca_spine) / lneck / (r_d ^ 2.0) / l_star) + (D * (Ca_adjacent_dendrite - Ca_F) / l_star / lc)))
   with D = 223 um2.s-1, Ca_F = 0.04 uM
   in adjacent dendrite
33. KhhGate_m_IO1spM: (nothing) => mKhh_IO1spM [IO1spM]
   rate = (scaleGate * stim * (mKhh_infin - mKhh_IO1spM) / tau_mKhh)
   with tau_mKhh = (1.0 / (q10 * (alpha_mKhh + beta_mKhh))) molecules.um-2.s-1, mKhh_infin = (alpha_mKhh / (alpha_mKhh + beta_mKhh)) molecules.um-2, beta_mKhh = (0.125 * exp( - (0.0125 * (65.0 + Voltage_IO1spM)))), alpha_mKhh = (0.01 * ((10.0 * (abs( - (0.1 * (55.0 + Voltage_IO1spM))) < 1.0E-6) * (1.0 + (0.05 * (55.0 + Voltage_IO1spM)))) - ((abs( - (0.1 * (55.0 + Voltage_IO1spM))) > 1.0E-6) * (55.0 + Voltage_IO1spM) / ( - 1.0 + exp( - (0.1 * (55.0 + Voltage_IO1spM)))))))
   in IO1spM
34. KAGate_m_IO4spM: (nothing) => mKA_IO4spM [IO4spM]
   rate = (1000.0 * stim * (mKA_infin - mKA_IO4spM) / tau_mKA)
   with mKA_infin = (alpha_mKA / (alpha_mKA + beta_mKA)) molecules.um-2, tau_mKA = (1.0 / (q10 * (alpha_mKA + beta_mKA))) molecules.um-2.s-1, beta_mKA = (E / (F + exp(((G + Voltage_IO4spM) / H)))), H = 4 1, G = 30 1, F = 1 1, E = 0.49, alpha_mKA = (A / (B + exp(((C + Voltage_IO4spM) / D)))), D = -12 1, C = 27 1, B = 1 1, A = 1.4
   in IO4spM
35. KC3Gate_m_maindend: (nothing) => mKC3_MM [MM]
   rate = (1000.0 * stim * (mKC3_infin - mKC3_MM) / tau_mKC3)
   with mKC3_infin = (7.5 / (7.5 + beta_mKC3)) molecules.um-2, tau_mKC3 = (1.0 / (7.5 + beta_mKC3)) molecules.um-2.s-1, beta_mKC3 = (E / (F + exp(((G + v_MM) / H)))) 1.0E-12 m2.item-1, H = 14.9 1, G = -35 1, F = 0 1, E = 0.11 1.0E-12 m2.s.item-1
   in MM
36. KAGate_h_spinydistden: (nothing) => hKA_spDM [spDM]
   rate = (1000.0 * stim * (hKA_infin - hKA_spDM) / tau_hKA)
   with tau_hKA = (1.0 / (q10 * (alpha_hKA + beta_hKA))), hKA_infin = (alpha_hKA / (alpha_hKA + beta_hKA)) molecules.um-2, beta_hKA = (E / (F + exp(((G + v_spinyDM) / H)))), H = -10 1, G = 13 1, F = 1 1, E = 1.3, alpha_hKA = (A / (B + exp(((C + v_spinyDM) / D)))), D = 8 1, C = 50 1, B = 1 1, A = 0.0175, v_spinyDM = Voltage_spDM mV
   in spDM
37. KC3Gate_m_IO4smM: (nothing) => mKC3_IO4smM [IO4smM]
   rate = (1000.0 * stim * (mKC3_infin - mKC3_IO4smM) / tau_mKC3)
   with mKC3_infin = (7.5 / (7.5 + beta_mKC3)) molecules.um-2, tau_mKC3 = (1.0 / (7.5 + beta_mKC3)) molecules.um-2.s-1, beta_mKC3 = (E / (F + exp(((G + Voltage_IO4smM) / H)))) 1.0E-12 m2.item-1, H = 14.9 1, G = -35 1, F = 0 1, E = 0.11 8 m2.s.item-1
   in IO4smM
38. CaEGate_m_IO6spM: (nothing) => mCaE_IO6spM [IO6spM]
   rate = (1000.0 * stim * (mCaE_infin - mCaE_IO6spM) / tau_mCaE)
   with mCaE_infin = (alpha_mCaE / (alpha_mCaE + beta_mCaE)) molecules.um-2, tau_mCaE = (4.0 / (q10 * (alpha_mCaE + beta_mCaE))) molecules.um-2.s-1, beta_mCaE = (E / (F + exp(((G + Voltage_IO6spM) / H)))), H = 4 1, G = 26 1, F = 1 1, E = 0.18, alpha_mCaE = (A / (B + exp(((C + Voltage_IO6spM) / D)))), D = -8 1, C = 7 1, B = 1 1, A = 2.6
   in IO6spM
39. K23Gate_z_IO1spM: (nothing) => zK23_IO1spM [IO1spM]
   modifier: Ca_shell_IO1sp [IO1sp]
   rate = (scaleGate * stim * (zK23_infin - zK23_IO1spM) / tau_zK23)
   with zK23_infin = (1.0 / (1.0 + alpha_zK23)) molecules.um-2, alpha_zK23 = (20.0 / Ca_shell_IO1sp) 1.0E-12 m2.item-1
   in IO1spM
40. PA_Ca_adjacent dendrite: PA_adjacent_dendrite [adjacent dendrite] + Ca_adjacent_dendrite [adjacent dendrite] <=> PABCa_adjacent_dendrite [adjacent dendrite]
   rate = (((Kf * PA_adjacent_dendrite) * Ca_adjacent_dendrite) - (Kr * PABCa_adjacent_dendrite))
   with Kf = (107.0 * biochemOn) s-1.uM-1, Kr = (0.95 * biochemOn) s-1
   in adjacent dendrite
41. KAGate_h_IO2smM: (nothing) => hKA_IO2smM [IO2smM]
   rate = (scaleGate * stim * (hKA_infin - hKA_IO2smM) / tau_hKA)
   with tau_hKA = (1.0 / (q10 * (alpha_hKA + beta_hKA))) molecules.um-2.s-1, hKA_infin = (alpha_hKA / (alpha_hKA + beta_hKA)) molecules.um-2, beta_hKA = (E / (F + exp(((G + Voltage_IO2smM) / H)))), H = -10 1, G = 13 1, F = 1 1, E = 1.3, alpha_hKA = (A / (B + exp(((C + Voltage_IO2smM) / D)))), D = 8 1, C = 50 1, B = 1 1, A = 0.0175
   in IO2smM
42. KhhGate_m_IO2spM: (nothing) => mKhh_IO2spM [IO2spM]
   rate = (scaleGate * stim * (mKhh_infin - mKhh_IO2spM) / tau_mKhh)
   with tau_mKhh = (1.0 / (q10 * (alpha_mKhh + beta_mKhh))) molecules.um-2.s-1, mKhh_infin = (alpha_mKhh / (alpha_mKhh + beta_mKhh)) molecules.um-2, beta_mKhh = (0.125 * exp( - (0.0125 * (65.0 + Voltage_IO2spM)))), alpha_mKhh = (0.01 * ((10.0 * (abs( - (0.1 * (55.0 + Voltage_IO2spM))) < 1.0E-6) * (1.0 + (0.05 * (55.0 + Voltage_IO2spM)))) - ((abs( - (0.1 * (55.0 + Voltage_IO2spM))) > 1.0E-6) * (55.0 + Voltage_IO2spM) / ( - 1.0 + exp( - (0.1 * (55.0 + Voltage_IO2spM)))))))
   in IO2spM
43. KMGate_m_IO1spM: (nothing) => mKM_IO1spM [IO1spM]
   rate = (scaleGate * stim * (mKM_infin - mKM_IO1spM) / tau_mKM)
   with mKM_infin = (1.0 / (1.0 + exp( - (0.1 * (35.0 + Voltage_IO1spM))))) molecules.um-2, tau_mKM = (200.0 / (3.3 * q10 * (exp((0.025 * (35.0 + Voltage_IO1spM))) + exp( - (0.05 * (35.0 + Voltage_IO1spM)))))) molecules.um-2.s-1
   in IO1spM
44. CaTGate_h_spine: (nothing) => hCaT_SM [SM]
   rate = (1000.0 * spineElectrophysiolon * stim * (hCaT_infin - hCaT_SM) / tau_hCaT)
   with hCaT_infin = (alpha_hCaT / (alpha_hCaT + beta_hCaT)) molecules.um-2, tau_hCaT = (1.0 / (q10 * (alpha_hCaT + beta_hCaT))) molecules.um-2.s-1, beta_hCaT = (E / (F + exp(((G + v_SM) / H)))), H = -10 1, G = 50 1, F = 1 1, E = 0.19, alpha_hCaT = (A / (B + exp(((C + v_SM) / D)))), D = 8 1, C = 40 1, B = 1 1, A = 0.0025
   in SM
45. KDGate_h_IO4spM: (nothing) => hKD_IO4spM [IO4spM]
   rate = (1000.0 * stim * (hKD_infin - hKD_IO4spM) / tau_hKD)
   with hKD_infin = (alpha_hKD / (alpha_hKD + beta_hKD)) molecules.um-2, tau_hKD = (1.0 / (1.6 * q10 * (alpha_hKD + beta_hKD))) molecules.um-2.s-1, beta_hKD = (E / (F + exp(((G + Voltage_IO4spM) / H)))), H = -8 1, G = 83 1, F = 1 1, E = 0.0055, alpha_hKD = (A / (B + exp(((C + Voltage_IO4spM) / D)))), D = 8 1, C = 89 1, B = 1 1, A = 0.0015
   in IO4spM
46. KDGate_m_spine: (nothing) => mKD_SM [SM]
   rate = ((mKD_infin - mKD_SM) / tau_mKD)
   with mKD_infin = (alpha_mKD / (alpha_mKD + beta_mKD)) molecules.um-2, tau_mKD = (10.0 / (scaletau * q10 * (alpha_mKD + beta_mKD))) molecules.um-2.s-1, beta_mKD = (E / (F + exp(((G + v_SM) / H)))), H = 14.5 1, G = 99 1, F = 1 1, E = 35, alpha_mKD = (A / (B + exp(((C + v_SM) / D)))), D = -12.5 1, C = 17 1, B = 1 1, A = 8.5
   in SM
47. KDGate_m_IO2smM: (nothing) => mKD_IO2smM [IO2smM]
   rate = (scaleGate * stim * (mKD_infin - mKD_IO2smM) / tau_mKD)
   with mKD_infin = (alpha_mKD / (alpha_mKD + beta_mKD)) molecules.um-2, tau_mKD = (10.0 / (q10 * (alpha_mKD + beta_mKD))) molecules.um-2.s-1, beta_mKD = (E / (F + exp(((G + Voltage_IO2smM) / H)))), H = 14.5 1, G = 99 1, F = 1 1, E = 35, alpha_mKD = (A / (B + exp(((C + Voltage_IO2smM) / D)))), D = -12.5 1, C = 17 1, B = 1 1, A = 8.5
   in IO2smM
48. CaEGate_h_IO5spM: (nothing) => hCaE_IO5spM [IO5spM]
   rate = (1000.0 * stim * (hCaE_infin - hCaE_IO5spM) / tau_hCaE)
   with hCaE_infin = (alpha_hCaE / (alpha_hCaE + beta_hCaE)) molecules.um-2, tau_hCaE = (10.0 / (q10 * (alpha_hCaE + beta_hCaE))) molecules.um-2.s-1, beta_hCaE = (E / (F + exp(((G + Voltage_IO5spM) / H)))), H = -10 1, G = 42 1, F = 1 1, E = 0.19, alpha_hCaE = (A / (B + exp(((C + Voltage_IO5spM) / D)))), D = 8 1, C = 32 1, B = 1 1, A = 0.0025
   in IO5spM
49. CaP2Gate_m_IO1smM: (nothing) => mCaP2_IO1smM [IO1smM]
   rate = (scaleGate * stim * (mCaP2_infin - mCaP2_IO1smM) / tau_mCaP2)
   with mCaP2_infin = (alpha_mCaP2 / (alpha_mCaP2 + beta_mCaP2)) molecules.um-2, tau_mCaP2 = (1.0 / (q10 * (alpha_mCaP2 + beta_mCaP2))) molecules.um-2.s-1, beta_mCaP2 = (E / (F + exp(((G + Voltage_IO1smM) / H)))), H = 14.5 1, G = 74 1, F = 1 1, E = 35, alpha_mCaP2 = (A / (B + exp(((C + Voltage_IO1smM) / D)))), D = -12.5 1, C = -8 1, B = 1 1, A = 8.5
   in IO1smM
50. KDGate_m_IO3smM: (nothing) => mKD_IO3smM [IO3smM]
   rate = (1000.0 * stim * (mKD_infin - mKD_IO3smM) / tau_mKD)
   with mKD_infin = (alpha_mKD / (alpha_mKD + beta_mKD)) molecules.um-2, tau_mKD = (10.0 / (q10 * (alpha_mKD + beta_mKD))) molecules.um-2.s-1, beta_mKD = (E / (F + exp(((G + Voltage_IO3smM) / H)))), H = 14.5 1, G = 99 1, F = 1 1, E = 35, alpha_mKD = (A / (B + exp(((C + Voltage_IO3smM) / D)))), D = -12.5 1, C = 17 1, B = 1 1, A = 8.5
   in IO3smM
51. CaTGate_m_adjden: (nothing) => mCaT_AM [AM]
   rate = (1000.0 * stim * (mCaT_infin - mCaT_AM) / tau_mCaT)
   with mCaT_infin = (alpha_mCaT / (alpha_mCaT + beta_mCaT)) molecules.um-2, tau_mCaT = (1.0 / (q10 * (alpha_mCaT + beta_mCaT))) molecules.um-2.s-1, alpha_mCaT = (A / (B + exp(((C + v_AM) / D)))), D = -8 1, C = 21 1, B = 1 1, A = 2.6, beta_mCaT = (E / (F + exp(((G + v_AM) / H)))), H = 4 1, G = 40 1, F = 1 1, E = 0.18
   in AM
52. KDGate_m_adjden: (nothing) => mKD_AM [AM]
   rate = (1000.0 * stim * (mKD_infin - mKD_AM) / tau_mKD)
   with mKD_infin = (alpha_mKD / (alpha_mKD + beta_mKD)) molecules.um-2, tau_mKD = (10.0 / (q10 * (alpha_mKD + beta_mKD))) molecules.um-2.s-1, beta_mKD = (E / (F + exp(((G + v_AM) / H)))), H = 14.5 1, G = 99 1, F = 1 1, E = 35, alpha_mKD = (A / (B + exp(((C + v_AM) / D)))), D = -12.5 1, C = 17 1, B = 1 1, A = 8.5
   in AM
53. CalciumBuffering_smooth_distal_dendrite_long: (nothing) => Ca_shell_smooth_distal_dendrite_long [smooth distal dendrite long]
   rate = (bufferon * (Ca_inf - Ca_shell_smooth_distal_dendrite_long) / taur)
   in smooth distal dendrite long
54. KC3Gate_z_IO3spM: (nothing) => zKC3_IO3spM [IO3spM]
   modifier: Ca_shell_IO3sp [IO3sp]
   rate = (1000.0 * stim * (zKC3_infin - zKC3_IO3spM) / tau_zKC3)
   with zKC3_infin = (1.0 / (1.0 + alpha_zKC3)) molecules.um-2, alpha_zKC3 = (400.0 / Ca_shell_IO3sp) 1.0E-12 m2.item-1
   in IO3spM
55. CD28k_high_binding_adjacent dendrite: Ca_adjacent_dendrite [adjacent dendrite] + D28k_high_adjacent_dendrite [adjacent dendrite] <=> D28kB_high_adjacent_dendrite [adjacent dendrite]
   rate = (((Kf * Ca_adjacent_dendrite) * D28k_high_adjacent_dendrite) - (Kr * D28kB_high_adjacent_dendrite))
   with Kf = (5.5 * biochemOn) s-1.uM-1, Kr = (2.6 * biochemOn) s-1
   in adjacent dendrite
56. NaPGate_m_soma: (nothing) => mNaP_PM [PM]
   rate = (1000.0 * stim * (mNaP_infin - mNaP_PM) / tau_mNaP)
   with mNaP_infin = (alpha_mNaP / (alpha_mNaP + beta_mNaP)) molecules.um-2, tau_mNaP = (1.0 / (q10 * (alpha_mNaP + beta_mNaP))), alpha_mNaP = (A / (B + exp(((C + v) / D)))), D = -16 1, C = -18 1, B = 1 1, A = 200, beta_mNaP = (E / (F + exp(((G + v) / H)))), H = 8 1, G = 58 1, F = 1 1, E = 25
   in PM
57. CD28k_high: D28k_high_spine [spine] + Ca_spine [spine] <=> D28kB_high_spine [spine]
   rate = (((Kf * D28k_high_spine) * Ca_spine) - (Kr * D28kB_high_spine))
   with Kf = (5.5 * spineBiochemon) s-1.uM-1, Kr = (2.6 * spineBiochemon) s-1
   in spine
58. CaP2Gate_m_smoothdistdenshort: (nothing) => mCaP2_smDshortM [smDshortM]
   rate = (1000.0 * stim * (mCaP2_infin - mCaP2_smDshortM) / tau_mCaP2)
   with mCaP2_infin = (alpha_mCaP2 / (alpha_mCaP2 + beta_mCaP2)) molecules.um-2, tau_mCaP2 = (1.0 / (q10 * (alpha_mCaP2 + beta_mCaP2))), beta_mCaP2 = (E / (F + exp(((G + Voltage_smDshortM) / H)))), H = 14.5 1, G = 74 1, F = 1 1, E = 35, alpha_mCaP2 = (A / (B + exp(((C + Voltage_smDshortM) / D)))), D = -12.5 1, C = -8 1, B = 1 1, A = 8.5
   in smDshortM
59. KhhGate_m_adjden: (nothing) => mKhh_AM [AM]
   rate = (1000.0 * stim * (mKhh_infin - mKhh_AM) / tau_mKhh)
   with tau_mKhh = (1.0 / (q10 * (alpha_mKhh + beta_mKhh))) molecules.um-2.s-1, mKhh_infin = (alpha_mKhh / (alpha_mKhh + beta_mKhh)) molecules.um-2, beta_mKhh = (0.125 * exp( - (0.0125 * (65.0 + v_AM)))), alpha_mKhh = (0.01 * ((10.0 * (abs( - (0.1 * (55.0 + v_AM))) < 1.0E-6) * (1.0 + (0.05 * (55.0 + v_AM)))) - ((abs( - (0.1 * (55.0 + v_AM))) > 1.0E-6) * (55.0 + v_AM) / ( - 1.0 + exp( - (0.1 * (55.0 + v_AM)))))))
   in AM
60. KMGate_m_spinydistden: (nothing) => mKM_spDM [spDM]
   rate = (1000.0 * stim * (mKM_infin - mKM_spDM) / tau_mKM)
   with mKM_infin = (1.0 / (1.0 + exp( - (0.1 * (35.0 + v_spinyDM))))) molecules.um-2, tau_mKM = (200.0 / (3.3 * q10 * (exp((0.025 * (35.0 + v_spinyDM))) + exp( - (0.05 * (35.0 + v_spinyDM)))))) molecules.um-2.s-1, v_spinyDM = Voltage_spDM mV
   in spDM
61. PABMg_d: PABMg_spine [spine] => (nothing)
   modifier: PABMg_adjacent_dendrite [adjacent dendrite]
   rate = (0.75 * spineBiochemon * D * (PABMg_spine - PABMg_adjacent_dendrite) * (rneck ^ 2.0) / lneck / (rspine ^ 3.0))
   with D = 43 um2.s-1
   in spine
62. CaP2Gate_m_spine: (nothing) => mCaP2_SM [SM]
   rate = (1000.0 * spineElectrophysiolon * stim * (mCaP2_infin - mCaP2_SM) / tau_mCaP2)
   with mCaP2_infin = (alpha_mCaP2 / (alpha_mCaP2 + beta_mCaP2)) molecules.um-2, tau_mCaP2 = (1.0 / (q10 * (alpha_mCaP2 + beta_mCaP2))), beta_mCaP2 = (E / (F + exp(((G + v_SM) / H)))), H = 14.5 1, G = 74 1, F = 1 1, E = 35, alpha_mCaP2 = (A / (B + exp(((C + v_SM) / D)))), D = -12.5 1, C = -8 1, B = 1 1, A = 8.5
   in SM
63. KDGate_h_IO6spM: (nothing) => hKD_IO6spM [IO6spM]
   rate = (1000.0 * stim * (hKD_infin - hKD_IO6spM) / tau_hKD)
   with hKD_infin = (alpha_hKD / (alpha_hKD + beta_hKD)) molecules.um-2, tau_hKD = (1.0 / (1.6 * q10 * (alpha_hKD + beta_hKD))) molecules.um-2.s-1, beta_hKD = (E / (F + exp(((G + Voltage_IO6spM) / H)))), H = -8 1, G = 83 1, F = 1 1, E = 0.0055, alpha_hKD = (A / (B + exp(((C + Voltage_IO6spM) / D)))), D = 8 1, C = 89 1, B = 1 1, A = 0.0015
   in IO6spM
64. CaEGate_h_adjden: (nothing) => hCaE_AM [AM]
   rate = (1000.0 * stim * (hCaE_infin - hCaE_AM) / tau_hCaE)
   with hCaE_infin = (alpha_hCaE / (alpha_hCaE + beta_hCaE)) molecules.um-2, tau_hCaE = (10.0 / (q10 * (alpha_hCaE + beta_hCaE))) molecules.um-2.s-1, beta_hCaE = (E / (F + exp(((G + v_AM) / H)))), H = -10 1, G = 42 1, F = 1 1, E = 0.19, alpha_hCaE = (A / (B + exp(((C + v_AM) / D)))), D = 8 1, C = 32 1, B = 1 1, A = 0.0025
   in AM
65. KDGate_m_smoothdistdenlong: (nothing) => mKD_smDlongM [smDlongM]
   rate = (1000.0 * stim * (mKD_infin - mKD_smDlongM) / tau_mKD)
   with mKD_infin = (alpha_mKD / (alpha_mKD + beta_mKD)) molecules.um-2, tau_mKD = (10.0 / (q10 * (alpha_mKD + beta_mKD))) molecules.um-2.s-1, beta_mKD = (E / (F + exp(((G + Voltage_smDlongM) / H)))), H = 14.5 1, G = 99 1, F = 1 1, E = 35, alpha_mKD = (A / (B + exp(((C + Voltage_smDlongM) / D)))), D = -12.5 1, C = 17 1, B = 1 1, A = 8.5
   in smDlongM
66. KAGate_h_IO4spM: (nothing) => hKA_IO4spM [IO4spM]
   rate = (1000.0 * stim * (hKA_infin - hKA_IO4spM) / tau_hKA)
   with tau_hKA = (1.0 / (q10 * (alpha_hKA + beta_hKA))) molecules.um-2.s-1, hKA_infin = (alpha_hKA / (alpha_hKA + beta_hKA)) molecules.um-2, beta_hKA = (E / (F + exp(((G + Voltage_IO4spM) / H)))), H = -10 1, G = 13 1, F = 1 1, E = 1.3, alpha_hKA = (A / (B + exp(((C + Voltage_IO4spM) / D)))), D = 8 1, C = 50 1, B = 1 1, A = 0.0175
   in IO4spM
67. KC3Gate_z_IO5spM: (nothing) => zKC3_IO5spM [IO5spM]
   modifier: Ca_shell_IO5sp [IO5sp]
   rate = (1000.0 * stim * (zKC3_infin - zKC3_IO5spM) / tau_zKC3)
   with zKC3_infin = (1.0 / (1.0 + alpha_zKC3)) molecules.um-2, alpha_zKC3 = (400.0 / Ca_shell_IO5sp) 1.0E-12 m2.item-1
   in IO5spM
68. D28k_high_deg_adjacent_dendrite: D28k_high_adjacent_dendrite [adjacent dendrite] => (nothing)
   modifier: D28k_high_spine [spine]
   rate = (biochemOn * ((D * (rneck ^ 2.0) * (D28k_high_adjacent_dendrite - D28k_high_spine) / lneck / (r_d ^ 2.0) / l_star) + (D * (D28k_high_adjacent_dendrite - D28k_high_F) / l_star / lc)))
   with D = 28 um2.s-1, D28k_high_F = 73.011 uM
   in adjacent dendrite
69. CalciumBuffering_smooth_distal_dendrite: (nothing) => Ca_shell_smooth_distal_dendrite_short [smooth distal dendrite short]
   rate = (bufferon * (Ca_inf - Ca_shell_smooth_distal_dendrite_short) / taur)
   in smooth distal dendrite short
70. CaEGate_m_IO4spM: (nothing) => mCaE_IO4spM [IO4spM]
   rate = (1000.0 * stim * (mCaE_infin - mCaE_IO4spM) / tau_mCaE)
   with mCaE_infin = (alpha_mCaE / (alpha_mCaE + beta_mCaE)) molecules.um-2, tau_mCaE = (4.0 / (q10 * (alpha_mCaE + beta_mCaE))) molecules.um-2.s-1, beta_mCaE = (E / (F + exp(((G + Voltage_IO4spM) / H)))), H = 4 1, G = 26 1, F = 1 1, E = 0.18, alpha_mCaE = (A / (B + exp(((C + Voltage_IO4spM) / D)))), D = -8 1, C = 7 1, B = 1 1, A = 2.6
   in IO4spM
71. KC3Gate_m_IO5spM: (nothing) => mKC3_IO5spM [IO5spM]
   rate = (1000.0 * stim * (mKC3_infin - mKC3_IO5spM) / tau_mKC3)
   with mKC3_infin = (7.5 / (7.5 + beta_mKC3)) molecules.um-2, tau_mKC3 = (1.0 / (7.5 + beta_mKC3)) molecules.um-2.s-1, beta_mKC3 = (E / (F + exp(((G + Voltage_IO5spM) / H)))) 1.0E-12 m2.item-1, H = 14.9 1, G = -35 1, F = 0 1, E = 0.11 1.0E-12 m2.s.item-1
   in IO5spM
72. CaEGate_m_smoothdistdenshort: (nothing) => mCaE_smDshortM [smDshortM]
   rate = (1000.0 * stim * (mCaE_infin - mCaE_smDshortM) / tau_mCaE)
   with mCaE_infin = (alpha_mCaE / (alpha_mCaE + beta_mCaE)) molecules.um-2, tau_mCaE = (4.0 / (q10 * (alpha_mCaE + beta_mCaE))) molecules.um-2.s-1, beta_mCaE = (E / (F + exp(((G + Voltage_smDshortM) / H)))), H = 4 1, G = 26 1, F = 1 1, E = 0.18, alpha_mCaE = (A / (B + exp(((C + Voltage_smDshortM) / D)))), D = -8 1, C = 7 1, B = 1 1, A = 2.6
   in smDshortM
73. CalciumBuffering_UC1b2sm: (nothing) => Ca_shell_IO5sp [IO5sp]
   rate = (bufferon * (Ca_inf - Ca_shell_IO5sp) / taur)
   in IO5sp
74. KAGate_h_IO2spM: (nothing) => hKA_IO2spM [IO2spM]
   rate = (scaleGate * stim * (hKA_infin - hKA_IO2spM) / tau_hKA)
   with tau_hKA = (1.0 / (q10 * (alpha_hKA + beta_hKA))) molecules.um-2.s-1, hKA_infin = (alpha_hKA / (alpha_hKA + beta_hKA)) molecules.um-2, beta_hKA = (E / (F + exp(((G + Voltage_IO2spM) / H)))), H = -10 1, G = 13 1, F = 1 1, E = 1.3, alpha_hKA = (A / (B + exp(((C + Voltage_IO2spM) / D)))), D = 8 1, C = 50 1, B = 1 1, A = 0.0175
   in IO2spM
75. CaTGate_m_maindend: (nothing) => mCaT_MM [MM]
   rate = (1000.0 * stim * (mCaT_infin - mCaT_MM) / tau_mCaT)
   with mCaT_infin = (alpha_mCaT / (alpha_mCaT + beta_mCaT)) molecules.um-2, tau_mCaT = (1.0 / (q10 * (alpha_mCaT + beta_mCaT))) molecules.um-2.s-1, alpha_mCaT = (A / (B + exp(((C + v_MM) / D)))), D = -8 1, C = 21 1, B = 1 1, A = 2.6, beta_mCaT = (E / (F + exp(((G + v_MM) / H)))), H = 4 1, G = 40 1, F = 1 1, E = 0.18
   in MM
76. KMGate_m_soma: (nothing) => mKM_PM [PM]
   rate = (1000.0 * stim * (mKM_infin - mKM_PM) / tau_mKM)
   with mKM_infin = (1.0 / (1.0 + exp( - (0.1 * (35.0 + v))))) molecules.um-2, tau_mKM = (200.0 / (3.3 * q10 * (exp((0.025 * (35.0 + v))) + exp( - (0.05 * (35.0 + v)))))) molecules.um-2.s-1
   in PM
77. KAGate_m_maindend: (nothing) => mKA_MM [MM]
   rate = (1000.0 * stim * (mKA_infin - mKA_MM) / tau_mKA)
   with mKA_infin = (alpha_mKA / (alpha_mKA + beta_mKA)) molecules.um-2, tau_mKA = (1.0 / (q10 * (alpha_mKA + beta_mKA))), beta_mKA = (E / (F + exp(((G + v_MM) / H)))), H = 4 1, G = 30 1, F = 1 1, E = 0.49, alpha_mKA = (A / (B + exp(((C + v_MM) / D)))), D = -12 1, C = 27 1, B = 1 1, A = 1.4
   in MM
78. KDGate_h_maindend: (nothing) => hKD_MM [MM]
   rate = (1000.0 * stim * (hKD_infin - hKD_MM) / tau_hKD)
   with hKD_infin = (alpha_hKD / (alpha_hKD + beta_hKD)) molecules.um-2, tau_hKD = (1.0 / (1.6 * q10 * (alpha_hKD + beta_hKD))) molecules.um-2.s-1, beta_hKD = (E / (F + exp(((G + v_MM) / H)))), H = -8 1, G = 83 1, F = 1 1, E = 0.0055, alpha_hKD = (A / (B + exp(((C + v_MM) / D)))), D = 8 1, C = 89 1, B = 1 1, A = 0.0015
   in MM
79. IP3_d: IP3_spine [spine] => (nothing)
   modifier: IP3_adjacent_dendrite [adjacent dendrite]
   rate = (0.75 * spineBiochemon * D * (IP3_spine - IP3_adjacent_dendrite) * (rneck ^ 2.0) / lneck / (rspine ^ 3.0))
   with D = 283 um2.s-1
   in spine
80. CaTGate_h_IO5spM: (nothing) => hCaT_IO5spM [IO5spM]
   rate = (1000.0 * stim * (hCaT_infin - hCaT_IO5spM) / tau_hCaT)
   with hCaT_infin = (alpha_hCaT / (alpha_hCaT + beta_hCaT)) molecules.um-2, tau_hCaT = (1.0 / (q10 * (alpha_hCaT + beta_hCaT))) molecules.um-2.s-1, beta_hCaT = (E / (F + exp(((G + Voltage_IO5spM) / H)))), H = -10 1, G = 50 1, F = 1 1, E = 0.19, alpha_hCaT = (A / (B + exp(((C + Voltage_IO5spM) / D)))), D = 8 1, C = 40 1, B = 1 1, A = 0.0025
   in IO5spM
81. CaEGate_h_spine: (nothing) => hCaE_SM [SM]
   rate = (1000.0 * spineElectrophysiolon * stim * (hCaE_infin - hCaE_SM) / tau_hCaE)
   with hCaE_infin = (alpha_hCaE / (alpha_hCaE + beta_hCaE)) molecules.um-2, tau_hCaE = (10.0 / (q10 * (alpha_hCaE + beta_hCaE))) molecules.um-2.s-1, beta_hCaE = (E / (F + exp(((G + v_SM) / H)))), H = -10 mV, G = 42 mV, F = 1 1, E = 0.19, alpha_hCaE = (A / (B + exp(((C + v_SM) / D)))), D = 8 mV, C = 32 mV, B = 1 1, A = 0.0025
   in SM
82. pulses: (nothing) => IP3_spine [spine]
   rate = (spineBiochemon * SVR * Js * ((p0 * (t > delta) * exp( - ((t - delta) * Ks))) + (p1 * (t > (tau + delta)) * exp( - ((t - (tau + delta)) * Ks))) + (p2 * (t > ((2.0 * tau) + delta)) * exp( - (Ks * (t - ((2.0 * tau) + delta))))) + (p3 * (t > ((3.0 * tau) + delta)) * exp( - (Ks * (t - ((3.0 * tau) + delta))))) + (p4 * (t > ((4.0 * tau) + delta)) * exp( - (Ks * (t - ((4.0 * tau) + delta))))) + (p5 * (t > ((5.0 * tau) + delta)) * exp( - (Ks * (t - ((5.0 * tau) + delta))))) + (p6 * (t > ((6.0 * tau) + delta)) * exp( - (Ks * (t - ((6.0 * tau) + delta))))) + (p7 * (t > ((7.0 * tau) + delta)) * exp( - (Ks * (t - ((7.0 * tau) + delta))))) + (p8 * (t > ((8.0 * tau) + delta)) * exp( - (Ks * (t - ((8.0 * tau) + delta))))) + (p9 * (t > ((9.0 * tau) + delta)) * exp( - (Ks * (t - ((9.0 * tau) + delta))))) + (p10 * (t > ((10.0 * tau) + delta)) * exp( - (Ks * (t - ((10.0 * tau) + delta))))) + (p11 * (t > ((11.0 * tau) + delta)) * exp( - (Ks * (t - ((11.0 * tau) + delta))))) + (p12 * (t > ((2.0 * tau) + delta)) * exp( - (Ks * (t - ((2.0 * tau) + delta))))) + (p13 * (t > ((2.0 * tau) + delta)) * exp( - (Ks * (t - ((2.0 * tau) + delta))))) + (p14 * (t > ((2.0 * tau) + delta)) * exp( - (Ks * (t - ((2.0 * tau) + delta)))))) / Rs)
   with p0 = 1 1, p1 = 1 1, Rs = 0.288 1, p2 = 1 1, p3 = 1 1, p4 = 1 1, p5 = 1 1, p6 = 1 1, p7 = 1 1, delta = 0 s, Ks = 1.188 s-1, p8 = 1 1, Js = 80 uM.um.s-1, tau = 0.012 s, p9 = 1 1, SVR = 3 um-1, p10 = 1 1, p12 = 0 1, p11 = 1 1, p14 = 0 1, p13 = 0 1
   in spine
83. KC3Gate_m_IO2spM: (nothing) => mKC3_IO2spM [IO2spM]
   rate = (scaleGate * stim * (mKC3_infin - mKC3_IO2spM) / tau_mKC3)
   with mKC3_infin = (7.5 / (7.5 + beta_mKC3)) molecules.um-2, tau_mKC3 = (1.0 / (7.5 + beta_mKC3)) molecules.um-2.s-1, beta_mKC3 = (E / (F + exp(((G + Voltage_IO2spM) / H)))) 1.0E-12 m2.item-1, H = 14.9 1, G = -35 1, F = 0 1, E = 0.11 1.0E-12 m2.s.item-1
   in IO2spM
84. CaEGate_h_smoothdistdenlong: (nothing) => hCaE_smDlongM [smDlongM]
   rate = (1000.0 * stim * (hCaE_infin - hCaE_smDlongM) / tau_hCaE)
   with hCaE_infin = (alpha_hCaE / (alpha_hCaE + beta_hCaE)) molecules.um-2, tau_hCaE = (10.0 / (q10 * (alpha_hCaE + beta_hCaE))) molecules.um-2.s-1, beta_hCaE = (E / (F + exp(((G + Voltage_smDlongM) / H)))), H = -10 1, G = 42 1, F = 1 1, E = 0.19, alpha_hCaE = (A / (B + exp(((C + Voltage_smDlongM) / D)))), D = 8 1, C = 32 1, B = 1 1, A = 0.0025
   in smDlongM
85. K23Gate_z_adjden: (nothing) => zK23_AM [AM]
   modifier: Ca_shell_adjacent_dendrite [adjacent dendrite]
   rate = (1000.0 * stim * (zK23_infin - zK23_AM) / tau_zK23)
   with zK23_infin = (1.0 / (1.0 + alpha_zK23)) molecules.um-2, alpha_zK23 = (20.0 / Ca_shell_adjacent_dendrite) 1.0E-12 m2.item-1
   in AM
86. KC3Gate_m_spinydistden: (nothing) => mKC3_spDM [spDM]
   rate = (1000.0 * stim * (mKC3_infin - mKC3_spDM) / tau_mKC3)
   with mKC3_infin = (7.5 / (7.5 + beta_mKC3)) molecules.um-2, tau_mKC3 = (1.0 / (7.5 + beta_mKC3)) molecules.um-2.s-1, beta_mKC3 = (E / (F + exp(((G + v_spinyDM) / H)))) 1.0E-12 m2.item-1, H = 14.9 1, G = -35 1, v_spinyDM = Voltage_spDM mV, F = 0 1, E = 0.11 1.0E-12 m2.s.item-1
   in spDM
87. K23Gate_z_IO2smM: (nothing) => zK23_IO2smM [IO2smM]
   modifier: Ca_shell_IO2sm [IO2sm]
   rate = (scaleGate * stim * (zK23_infin - zK23_IO2smM) / tau_zK23)
   with zK23_infin = (1.0 / (1.0 + alpha_zK23)) molecules.um-2, alpha_zK23 = (20.0 / Ca_shell_IO2sm) 1.0E-12 m2.item-1
   in IO2smM
88. NaFGateh_h_soma: (nothing) => hNaF_PM [PM]
   rate = (1000.0 * stim * (hNaF_infin - hNaF_PM) / tau_hNaF)
   with tau_hNaF = (1.0 / (q10 * (alpha_hNaF + beta_hNaF))), hNaF_infin = (alpha_hNaF / (alpha_hNaF + beta_hNaF)) molecules.um-2, beta_hNaF = (E / (F + exp(((G + v) / H)))), H = -18 1, G = -3 1, F = 0 1, E = 7.5, alpha_hNaF = (A / (B + exp(((C + v) / D)))), D = 10 1, C = 80 1, B = 1 1, A = 0.225
   in PM
89. KC3Gate_m_IO3smM: (nothing) => mKC3_IO3smM [IO3smM]
   rate = (1000.0 * stim * (mKC3_infin - mKC3_IO3smM) / tau_mKC3)
   with mKC3_infin = (7.5 / (7.5 + beta_mKC3)) molecules.um-2, tau_mKC3 = (1.0 / (7.5 + beta_mKC3)) molecules.um-2.s-1, beta_mKC3 = (E / (F + exp(((G + Voltage_IO3smM) / H)))) 1.0E-12 m2.item-1, H = 14.9 1, G = -35 1, F = 0 1, E = 0.11 1.0E-12 m2.s.item-1
   in IO3smM
90. KC3Gate_m_IO3spM: (nothing) => mKC3_IO3spM [IO3spM]
   rate = (1000.0 * stim * (mKC3_infin - mKC3_IO3spM) / tau_mKC3)
   with mKC3_infin = (7.5 / (7.5 + beta_mKC3)) molecules.um-2, tau_mKC3 = (1.0 / (7.5 + beta_mKC3)) molecules.um-2.s-1, beta_mKC3 = (E / (F + exp(((G + Voltage_IO3spM) / H)))) 1.0E-12 m2.item-1, H = 14.9 1, G = -35 1, F = 0 1, E = 0.11 1.0E-12 m2.s.item-1
   in IO3spM
91. CalciumBuffering_SpinyDendrite2: (nothing) => Ca_shell_IO3sm [IO3sm]
   rate = (bufferon * (Ca_inf - Ca_shell_IO3sm) / taur)
   in IO3sm
92. K23Gate_z_IO2spM: (nothing) => zK23_IO2spM [IO2spM]
   modifier: Ca_shell_IO2sp [IO2sp]
   rate = (scaleGate * stim * (zK23_infin - zK23_IO2spM) / tau_zK23)
   with zK23_infin = (1.0 / (1.0 + alpha_zK23)) molecules.um-2, alpha_zK23 = (20.0 / Ca_shell_IO2sp) 1.0E-12 m2.item-1
   in IO2spM
93. KAGate_h_smoothdistdenlong: (nothing) => hKA_smDlongM [smDlongM]
   rate = (1000.0 * stim * (hKA_infin - hKA_smDlongM) / tau_hKA)
   with tau_hKA = (1.0 / (q10 * (alpha_hKA + beta_hKA))), hKA_infin = (alpha_hKA / (alpha_hKA + beta_hKA)) molecules.um-2, beta_hKA = (E / (F + exp(((G + Voltage_smDlongM) / H)))), H = -10 1, G = 13 1, F = 1 1, E = 1.3, alpha_hKA = (A / (B + exp(((C + Voltage_smDlongM) / D)))), D = 8 1, C = 50 1, B = 1 1, A = 0.0175
   in smDlongM

This is Brown et al 2010 Purkinje MultiCompartmental Combined Biochem and Electrophysiol (Virtual Cell model).



cloned from '...................SherryAnn_Journal' owned by user anu
cloned from 'SherryAnn_Journal' owned by user Brown
This is the PPR Model, a simplified model of the cerebellar Purkinje neuron that combines electrophysiology with detailed biochemistry. This model accompanies the 2010 manuscript entitled "Virtual NEURON: a Strategy For Merged Biochemical and Electrophysiological Modeling" by Sherry-Ann Brown, Ion Moraru, James Schaff, and Leslie M. Loew.

The PPR model developed in NEURON can be accessed in ModelDb (http://senselab.med.yale.edu/ModelDb/) by searching for the authors. 

Compartment mapping to manuscript description in Figure 1b:

i - soma
ii - maindendite
iii - smoothdistaldendriteshort
iv - smoothdistaldendritelong
v - spinydistaldendrite
vi - adjacentdendrite
vii - spine
viii - IO1smoooth
ix - IO1spiny
x - IO2smooth
xi - IO2spiny
xii - IO3smooth
xiii - IO3spiny
xiv - IO4smooth
xv - IO4spiny
xvi - IO5spiny
xvii - IO6spiny (part 2 of 8)